Organism: Homo sapiens
Source: CellChatDB v2

Ligand -> receptor pairs (+ joins subunits):
1. FN1 -> ITGA3+ITGB1 (ecm-receptor; KEGG: hsa04512)
2. FN1 -> ITGA4+ITGB1 (ecm-receptor; KEGG: hsa04512)
3. FN1 -> ITGA5+ITGB1 (ecm-receptor; KEGG: hsa04512)
4. FN1 -> ITGA8+ITGB1 (ecm-receptor; KEGG: hsa04512)
5. FN1 -> ITGAV+ITGB1 (ecm-receptor; KEGG: hsa04512)
6. FN1 -> ITGA4+ITGB7 (ecm-receptor; KEGG: hsa04512)
7. FN1 -> ITGAV+ITGB3 (ecm-receptor; KEGG: hsa04512)
8. FN1 -> ITGA2B+ITGB3 (ecm-receptor; KEGG: hsa04512)
9. FN1 -> ITGAV+ITGB6 (ecm-receptor; KEGG: hsa04512)
10. FN1 -> ITGAV+ITGB8 (ecm-receptor; KEGG: hsa04512)
11. FN1 -> CD44 (ecm-receptor; KEGG: hsa04512)
12. FN1 -> SDC1 (ecm-receptor; KEGG: hsa04512)
13. FN1 -> SDC4 (ecm-receptor; KEGG: hsa04512)

Ligand-side genes: FN1 (Fibronectin)
Receptor genes: CD44 (CD44 antigen); ITGA2B (Integrin alpha-IIb); ITGA3 (Integrin alpha-3); ITGA4 (Integrin alpha-4); ITGA5 (Integrin alpha-5); ITGA8 (Integrin alpha-8); ITGAV (Integrin alpha-V); ITGB1 (Integrin beta-1); ITGB3 (Integrin beta-3); ITGB6 (Integrin beta-6); ITGB7 (Integrin beta-7); ITGB8 (Integrin beta-8); SDC1 (Syndecan-1); SDC4 (Syndecan-4)

Signalling family: FN1 signalling